Azacitidine
Cricetulus griseus, Comparative Toxicogenomics Database, MeSH D001374

Interactions in context:
- Azacitidine affects the reaction [arsenite results in increased expression of SOD1] (PMID 27470698)
